exopolysaccharides biosynthetic gene cluster from Burkholderia pseudomallei 1026b (MIBiG BGC0001588)

Organism: Burkholderia pseudomallei 1026b (NCBI taxon 884204)
Biosynthetic class: saccharide
Locus: NC_017831.1, positions 3239438-3263836
Annotation: completeness unknown, quality questionable.

Compounds
- exopolysaccharides

Genes, in cluster order
- BP1026B_RS14550 (WP_004553776.1): glycosyltransferase family 1 protein. predicted role: biosynthetic, additional; domains Glycos_transf_1
- BP1026B_RS14555 (WP_004543707.1): polysaccharide biosynthesis/export family protein. predicted role: transport; domains Poly_export
- BP1026B_RS14560 (WP_004522818.1): undecaprenyl-phosphate glucose phosphotransferase. predicted role: biosynthetic, additional; domains Bac_transf; EC 2.7.8.31
- BP1026B_RS14565 (WP_004189279.1): Crp/Fnr family transcriptional regulator
- BP1026B_RS34450 (WP_152768802.1): hypothetical protein
- BP1026B_RS14570 (WP_004189328.1): Crp/Fnr family transcriptional regulator
- BP1026B_RS14575 (WP_004522820.1): acyl carrier protein. predicted role: biosynthetic, additional; domain order PP-binding
- BP1026B_RS14580 (WP_004522821.1): acyl-CoA dehydrogenase family protein. predicted role: biosynthetic, additional; domains Acyl-CoA_dh_N, Acyl-CoA_dh_1; EC 1.-.-.-
- BP1026B_RS14585 (WP_004189723.1): amino acid--[acyl-carrier-protein] ligase. EC 6.2.1.n2
- BP1026B_RS14590 (WP_004196302.1): DUF1839 family protein
- BP1026B_RS14595 (WP_004196300.1): glycoside hydrolase family 2 protein
- BP1026B_RS14600 (WP_004553777.1): alpha/beta hydrolase
- BP1026B_RS14605 (WP_004526108.1): sigma-54 dependent transcriptional regulator. predicted role: regulatory
- BP1026B_RS14610 (WP_038735655.1): phosphatase PAP2 family protein
- BP1026B_RS14615 (WP_004189296.1): glycosyltransferase family 4 protein. predicted role: biosynthetic, additional; domains Glycos_transf_1
- BP1026B_RS34460 (WP_004189578.1): hypothetical protein
- BP1026B_RS14620 (WP_004526105.1): hypothetical protein
- BP1026B_RS14625 (WP_004553779.1): mannose-1-phosphate guanylyltransferase/mannose-6-phosphate isomerase. predicted role: biosynthetic, additional; domains MannoseP_isomer; EC 2.7.7.13, 5.3.1.8
- BP1026B_RS14630 (WP_004526103.1): glycosyltransferase. predicted role: biosynthetic, additional; domains Glycos_transf_1; EC 2.4.-.-
- BP1026B_RS14635 (WP_004553780.1): oligosaccharide flippase family protein. predicted role: biosynthetic, additional; domains Polysacc_synt

References: PMID 28658258